Regulator: FHL1 (four and a half LIM domains 1)
Species: Homo sapiens
Database: CollecTRI2
Regulator class: other regulator or complex
Content: signed links from curated resources and from text mining of abstracts (ExTRI2); counts in brackets are statements of an increase or a decrease

Targets with no sign in the literature, given a positive sign by the database's default rules (1):
- VEGFA (vascular endothelial growth factor A): NTNU Curated; PMID 23184087
